Curated chemical-gene interactions, Comparative Toxicogenomics Database (part 6 of 18)
Organism: Homo sapiens

- CASP8 protein results in increased susceptibility to the compound (PMID 22010212)
- CCAR1 protein affects the reaction [the compound results in increased activity of CASP8 protein] (PMID 30769864)
- [the compound binds to TF protein] which results in increased activity of CASP8 protein (PMID 24998637)
- [the compound co-treated with 2,5,7,8-tetramethyl-2R-(4R,8R,12-trimethyltridecyl)chroman-6-yloxy acetic acid] results in increased cleavage of CASP8 protein (PMID 21214929)
- [the compound co-treated with Decitabine] results in increased cleavage of CASP8 protein (PMID 17283156)
- [the compound co-treated with FAS protein] results in increased activity of CASP8 protein (PMID 15958570)
- [the compound co-treated with Paclitaxel co-treated with Fluorouracil] results in increased activity of CASP8 protein (PMID 16168113)
- [the compound co-treated with Paclitaxel] results in increased activity of CASP8 protein (PMID 16168113)
- [the compound co-treated with Phellinus linteus extract] results in increased cleavage of and results in increased activity of CASP8 protein (PMID 16868541)
- [the compound co-treated with Selenium] promotes the reaction [FADD protein binds to CASP8 protein] (PMID 17970047)
- [the compound co-treated with Selenium] promotes the reaction [FAS protein binds to CASP8 protein] (PMID 17970047)
- the compound results in increased cleavage of and results in increased activity of CASP8 protein (PMID 15897917, 16024631)
- the compound results in increased expression of and results in increased cleavage of CASP8 protein (PMID 22010212)
- Folic Acid inhibits the reaction [the compound results in decreased expression of CASP8 mRNA] (PMID 30581319)
- [Indomethacin results in increased activity of CASP8 protein] which results in increased susceptibility to the compound (PMID 15812552)
- LIG4 protein affects the reaction [the compound results in increased activity of CASP8 protein] (PMID 18508926)
- [Methotrexate results in increased expression of CASP8 protein] which results in increased susceptibility to the compound (PMID 22010212)
- [Oleanolic Acid results in increased susceptibility to the compound] which affects the expression of CASP8 mRNA (PMID 37345903)
- PI103 promotes the reaction [the compound results in increased cleavage of CASP8 protein] (PMID 20856197)
- PRKDC protein affects the reaction [the compound results in increased activity of CASP8 protein] (PMID 18508926)
- TNFRSF10A protein affects the reaction [the compound results in increased activity of CASP8 protein] (PMID 17437844)
- TP53 protein promotes the reaction [2-(4-morpholinyl)-8-phenyl-4H-1-benzopyran-4-one promotes the reaction [the compound results in increased cleavage of CASP8 protein]] (PMID 20856197)
- TP53 protein promotes the reaction [PI103 promotes the reaction [the compound results in increased cleavage of CASP8 protein]] (PMID 20856197)
- [2-(2-amino-3-methoxyphenyl)-4H-1-benzopyran-4-one results in decreased activity of MAP2K1 protein] inhibits the reaction [the compound results in increased cleavage of CASP9 protein] (PMID 18594523)
- [2-(2-amino-3-methoxyphenyl)-4H-1-benzopyran-4-one results in decreased activity of MAP2K1 protein] inhibits the reaction [SOD2 protein affects the reaction [the compound results in increased cleavage of CASP9 protein]] (PMID 18594523)
- 2-(4-morpholinyl)-8-phenyl-4H-1-benzopyran-4-one promotes the reaction [the compound results in increased cleavage of CASP9 protein] (PMID 20856197)
- 3-methyladenine inhibits the reaction [the compound results in increased expression of CASP9 protein modified form] (PMID 31226464)
- 7-monohydroxyethylrutoside inhibits the reaction [the compound results in increased cleavage of and results in increased activity of CASP9 protein] (PMID 17285121)
- [benzyloxycarbonyl-leucyl-glutamyl-histidyl-aspartic acid fluoromethyl ketone results in decreased activity of CASP9 protein] affects the reaction [SOD2 protein results in decreased susceptibility to the compound] (PMID 18594523)
- [benzyloxycarbonyl-leucyl-glutamyl-histidyl-aspartic acid fluoromethyl ketone results in decreased activity of CASP9 protein] which results in decreased susceptibility to the compound (PMID 18594523)
- CASP9 protein mutant form inhibits the reaction [Sildenafil Citrate results in increased activity of the compound] (PMID 20884855)
- CCAR1 protein affects the reaction [the compound results in increased activity of CASP9 protein] (PMID 30769864)
- [the compound binds to TF protein] which results in increased activity of CASP9 protein (PMID 24998637)
- [the compound co-treated with 2,5,7,8-tetramethyl-2R-(4R,8R,12-trimethyltridecyl)chroman-6-yloxy acetic acid] results in increased cleavage of CASP9 protein (PMID 21214929)
- [the compound co-treated with FAS protein] results in increased activity of CASP9 protein (PMID 15958570)
- [the compound co-treated with methylselenic acid] results in increased cleavage of and results in increased activity of CASP9 protein (PMID 17339365)
- [the compound co-treated with Paclitaxel] results in increased activity of CASP9 protein (PMID 16168113)
- [the compound co-treated with Resveratrol] results in increased expression of CASP9 mRNA (PMID 26969377)
- [the compound co-treated with Selenium] results in increased cleavage of and results in increased activity of CASP9 protein (PMID 17339365)
- the compound results in increased cleavage of and results in increased activity of CASP9 protein (PMID 16024631, 16364925, 17285121)
- Fluorouracil promotes the reaction [[the compound co-treated with Paclitaxel] results in increased activity of CASP9 protein] (PMID 16168113)
- Folic Acid inhibits the reaction [the compound results in decreased expression of CASP9 mRNA] (PMID 30581319)
- geldanamycin inhibits the reaction [the compound results in increased cleavage of CASP9 protein] (PMID 16311509)
- ginsenoside Rg1 promotes the reaction [the compound results in increased expression of CASP9 mRNA] (PMID 34783124)
- [Indomethacin results in increased activity of CASP9 protein] which results in increased susceptibility to the compound (PMID 15812552)
- LIG4 protein affects the reaction [the compound results in increased activity of CASP9 protein] (PMID 18508926)
- MT3 protein inhibits the reaction [the compound results in increased activity of CASP9 protein] (PMID 19767621)
- pepstatin inhibits the reaction [the compound results in increased expression of CASP9 protein modified form] (PMID 31226464)
- PI103 promotes the reaction [the compound results in increased cleavage of CASP9 protein] (PMID 20856197)
- pluronic block copolymer p85 promotes the reaction [the compound results in increased expression of CASP9 mRNA] (PMID 15939500)
- PQQ Cofactor inhibits the reaction [the compound results in increased expression of CASP9 protein modified form] (PMID 31226464)
- PRKDC protein affects the reaction [the compound results in increased activity of CASP9 protein] (PMID 18508926)
- Sildenafil Citrate promotes the reaction [the compound results in increased activity of CASP9 protein] (PMID 20884855)
- SOD2 protein affects the reaction [the compound results in increased cleavage of CASP9 protein] (PMID 18594523)
- TMSB4X protein inhibits the reaction [the compound results in increased cleavage of and results in increased activity of CASP9 protein] (PMID 16364925)
- TNFRSF10A protein affects the reaction [the compound results in increased activity of CASP9 protein] (PMID 17437844)
- TP53 protein promotes the reaction [2-(4-morpholinyl)-8-phenyl-4H-1-benzopyran-4-one promotes the reaction [the compound results in increased cleavage of CASP9 protein]] (PMID 20856197)
- TP53 protein promotes the reaction [PI103 promotes the reaction [the compound results in increased cleavage of CASP9 protein]] (PMID 20856197)
- Vitamin K 3 analog promotes the reaction [the compound results in increased activity of CASP9 protein] (PMID 29141199)
- Wortmannin promotes the reaction [the compound results in increased cleavage of CASP9 protein] (PMID 17935137)
- CAT protein affects the susceptibility to the compound (PMID 16217747)
- IL1A protein promotes the reaction [the compound results in increased expression of CAT protein] (PMID 8317554)
- IL1B protein promotes the reaction [the compound results in increased expression of CAT protein] (PMID 8317554)
- TNF protein promotes the reaction [the compound results in increased expression of CAT protein] (PMID 8317554)
- CAV1 protein affects the susceptibility to the compound (PMID 16217747)
- CBR1 gene SNP results in decreased metabolism of the compound (PMID 19204081)
- CBR1 protein affects the reduction of the compound (PMID 18635746)
- CBR1 protein results in increased reduction of the compound (PMID 18755171)
- [Resveratrol results in decreased activity of CBR1 protein] which affects the susceptibility to the compound (PMID 24064738)
- CBR3 gene SNP affects the susceptibility to the compound (PMID 20007405)
- CBR3 protein affects the metabolism of the compound (PMID 20007405)
- CBR3 protein alternative form affects the metabolism of the compound (PMID 20007405)
- CCAR1 protein affects the reaction [the compound results in increased expression of H2AX protein] (PMID 30769864)
- CCAR1 protein affects the reaction [the compound results in increased phosphorylation of IKBKG protein] (PMID 32024692)
- CCAR1 protein affects the reaction [the compound results in increased phosphorylation of RELA protein] (PMID 32024692)
- [the compound co-treated with JNK-IN-8] results in increased expression of CCAR1 protein (PMID 30769864)
- the compound promotes the reaction [CCAR1 protein binds to H2AX protein] (PMID 30769864)
- the compound results in increased expression of and results in increased secretion of CCL2 protein (PMID 12908082, 29959987)
- the compound affects the expression of and affects the localization of CCNA2 protein (PMID 17390037)
- the compound promotes the reaction [RBL2 protein binds to CCNA2 promoter] (PMID 16537896)
- [Folic Acid co-treated with the compound] results in decreased expression of CCNA2 mRNA (PMID 30581319)
- palbociclib inhibits the reaction [the compound results in increased expression of CCNA2 protein] (PMID 22751436)
- RB1 protein affects the reaction [palbociclib inhibits the reaction [the compound results in increased expression of CCNA2 protein]] (PMID 22751436)
- [2-(1H-indazol-4-yl)-6-(4-methanesulfonylpiperazin-1-ylmethyl)-4-morpholin-4-ylthieno(3,2-d)pyrimidine co-treated with the compound] results in decreased expression of CCNB1 protein (PMID 20826841)
- [3-amino-6-(4-(methylsulfonyl)phenyl)-N-phenylpyrazine-2-carboxamide affects the susceptibility to the compound] which results in decreased expression of CCNB1 mRNA (PMID 34519926)
- [3-amino-6-(4-(methylsulfonyl)phenyl)-N-phenylpyrazine-2-carboxamide affects the susceptibility to the compound] which results in decreased expression of CCNB1 protein (PMID 34519926)
- CCNB1 protein affects the susceptibility to the compound (PMID 16928833)
- the compound promotes the reaction [RBL2 protein binds to CCNB1 promoter] (PMID 16537896)
- Go 6976 inhibits the reaction [the compound results in increased expression of CCNB1 protein] (PMID 17320279)
- [prexasertib affects the susceptibility to the compound] which results in decreased expression of CCNB1 protein (PMID 34519926)
- CCNB2 protein affects the susceptibility to the compound (PMID 16217747)
- 2-(1H-indazol-4-yl)-6-(4-methanesulfonylpiperazin-1-ylmethyl)-4-morpholin-4-ylthieno(3,2-d)pyrimidine promotes the reaction [the compound results in decreased expression of CCND1 protein] (PMID 20826841)
- the compound inhibits the reaction [palbociclib results in increased expression of CCND1 protein] (PMID 22751436)
- the compound promotes the reaction [2-(1H-indazol-4-yl)-6-(4-methanesulfonylpiperazin-1-ylmethyl)-4-morpholin-4-ylthieno(3,2-d)pyrimidine results in decreased expression of CCND1 protein] (PMID 20826841)
- [Estradiol results in increased expression of CCND1 mRNA] which results in increased susceptibility to the compound (PMID 28323900)
- CCND2 protein affects the susceptibility to the compound (PMID 16928833)
- the compound inhibits the reaction [HDAC2 protein binds to CCNE1 promoter] (PMID 25124555)
- the compound promotes the reaction [E2F1 protein binds to CCNE1 promoter] (PMID 25124555)
- E2F1 protein promotes the reaction [the compound results in increased expression of CCNE1 protein] (PMID 25124555)
- SETD7 protein promotes the reaction [the compound inhibits the reaction [HDAC2 protein binds to CCNE1 promoter]] (PMID 25124555)
- SETD7 protein promotes the reaction [the compound promotes the reaction [E2F1 protein binds to CCNE1 promoter]] (PMID 25124555)
- SETD7 protein promotes the reaction [the compound results in increased expression of CCNE1 mRNA] (PMID 25124555)
- SETD7 protein promotes the reaction [the compound results in increased expression of CCNE1 protein] (PMID 25124555)
- the compound inhibits the reaction [NR1I3 protein results in increased expression of CCNG2 mRNA] (PMID 21557330)
- CD40LG protein results in decreased susceptibility to the compound (PMID 16545138)
- the compound promotes the reaction [[CD40LG protein co-treated with IL4 protein] results in increased expression of H2AX protein modified form] (PMID 27634759)
- the compound promotes the reaction [[CD40LG protein co-treated with IL4 protein] results in increased expression of TP53 protein] (PMID 27634759)
- [[[Hyaluronic Acid binds to CD44 protein] which results in increased expression of and results in increased activity of EP300 protein] which results in increased acetylation of and results in increased activity of CTNNB1 protein] which results in decreased susceptibility to the compound (PMID 19047049)
- [[[Hyaluronic Acid binds to CD44 protein] which results in increased expression of and results in increased activity of EP300 protein] which results in increased acetylation of and results in increased activity of RELA protein] which results in decreased susceptibility to the compound (PMID 19047049)
- Resveratrol inhibits the reaction [[[[Hyaluronic Acid binds to CD44 protein] which results in increased expression of and results in increased activity of EP300 protein] which results in increased acetylation of and results in increased activity of CTNNB1 protein] which results in decreased susceptibility to the compound] (PMID 19047049)
- Resveratrol inhibits the reaction [[[[Hyaluronic Acid binds to CD44 protein] which results in increased expression of and results in increased activity of EP300 protein] which results in increased acetylation of and results in increased activity of RELA protein] which results in decreased susceptibility to the compound] (PMID 19047049)
- CDC25C protein inhibits the reaction [the compound results in increased expression of CDKN1A protein] (PMID 19074854)
- CDC25C protein inhibits the reaction [the compound results in increased expression of TP53 protein] (PMID 19074854)
- CDC25C protein inhibits the reaction [the compound results in increased phosphorylation of CDK1 protein] (PMID 19074854)
- CDC25C protein results in increased susceptibility to the compound (PMID 19074854)
- the compound results in increased phosphorylation of and results in decreased activity of CDC25C protein (PMID 17320279)
- CDC7 protein affects the susceptibility to the compound (PMID 16217747)
- [the compound co-treated with cordycepin] results in increased expression of CDH1 protein (PMID 35186504)
- [the compound co-treated with tanshinone] affects the expression of CDH1 protein (PMID 32886829)
- [the compound co-treated with ZH-2 compound] results in increased expression of CDH1 protein (PMID 26701723)
- WAY-262611 affects the reaction [[the compound co-treated with tanshinone] affects the expression of CDH1 protein] (PMID 32886829)
- [ZH-2 compound results in increased susceptibility to the compound] which results in increased expression of CDH1 protein (PMID 26701723)
- [the compound co-treated with cordycepin] results in decreased expression of CDH2 protein (PMID 35186504)
- [the compound co-treated with ZH-2 compound] results in decreased expression of CDH2 protein (PMID 26701723)
- [ZH-2 compound results in increased susceptibility to the compound] which results in decreased expression of CDH2 protein (PMID 26701723)
- [2-(1H-indazol-4-yl)-6-(4-methanesulfonylpiperazin-1-ylmethyl)-4-morpholin-4-ylthieno(3,2-d)pyrimidine co-treated with the compound] results in decreased phosphorylation of CDK1 protein (PMID 20826841)
- [3-amino-6-(4-(methylsulfonyl)phenyl)-N-phenylpyrazine-2-carboxamide affects the susceptibility to the compound] which results in decreased phosphorylation of CDK1 protein (PMID 34519926)
- CDK1 protein affects the susceptibility to the compound (PMID 16036217, 16217747)
- the compound promotes the reaction [RBL2 protein binds to CDK1 promoter] (PMID 16537896)
- the compound results in increased phosphorylation of and results in decreased activity of CDK1 protein (PMID 15141020, 17320279)
- Go 6976 inhibits the reaction [the compound results in increased phosphorylation of and results in decreased activity of CDK1 protein] (PMID 17320279)
- [prexasertib affects the susceptibility to the compound] which results in decreased phosphorylation of CDK1 protein (PMID 34519926)
- CDK2 protein affects the susceptibility to the compound (PMID 16036217, 16217747)
- CDK2 protein results in increased susceptibility to the compound (PMID 15823547)
- [the compound co-treated with TNF protein] results in increased activity of CDK2 protein (PMID 15823547)
- SETD7 protein inhibits the reaction [the compound results in decreased activity of CDK2 protein] (PMID 25124555)
- TP53 protein inhibits the reaction [the compound results in decreased activity of CDK2 protein] (PMID 25124555)
- 1-phenyl-2-hexadecanoylamino-3-pyrrolidino-1-propanol inhibits the reaction [the compound results in increased expression of CDKN1A protein] (PMID 15781256)
- 2-morpholin-4-yl-6-thianthren-1-yl-pyran-4-one inhibits the reaction [the compound results in increased expression of CDKN1A protein] (PMID 18347191, 22927544)
- 3-methyladenine inhibits the reaction [the compound results in increased expression of CDKN1A protein] (PMID 22927544)
- Acetylcysteine inhibits the reaction [the compound results in increased expression of CDKN1A protein] (PMID 22927544)
- bisphenol A affects the reaction [the compound affects the expression of CDKN1A mRNA] (PMID 31470548)
- bisphenol A inhibits the reaction [the compound results in increased expression of CDKN1A mRNA] (PMID 26320837)
- Caffeine inhibits the reaction [the compound results in increased expression of CDKN1A protein] (PMID 18347191, 22927544)
- CDKN1A affects the susceptibility to the compound (PMID 15492826)
- CDKN1A protein results in decreased susceptibility to [the compound co-treated with TNF protein] (PMID 15823547)
- CDKN1A protein results in increased susceptibility to the compound (PMID 15601469, 22927544)
- CGK 733 inhibits the reaction [the compound results in increased expression of CDKN1A protein] (PMID 18347191)
- Chloroquine inhibits the reaction [the compound results in increased expression of CDKN1A protein] (PMID 22927544)
- dimethyl sulfone affects the reaction [the compound results in increased expression of CDKN1A mRNA] (PMID 32562081)
- [dimethyl sulfone co-treated with the compound] affects the expression of CDKN1A mRNA (PMID 32562081)
- the compound affects the reaction [RELA protein binds to CDKN1A promoter] (PMID 18269916)
- the compound affects the reaction [RELA protein results in increased expression of CDKN1A mRNA] (PMID 18269916)
- [the compound co-treated with Paclitaxel] results in increased expression of CDKN1A protein (PMID 16168113)
- [the compound co-treated with Resveratrol] results in increased expression of CDKN1A mRNA (PMID 26969377)
- [the compound co-treated with Resveratrol] results in increased expression of CDKN1A protein (PMID 26969377)
- the compound inhibits the reaction [KDM8 protein binds to CDKN1A promoter] (PMID 26025680)
- the compound promotes the reaction [TP53 protein binds to CDKN1A promoter] (PMID 19351845, 26025680)
- the compound results in increased activity of and results in increased expression of CDKN1A protein (PMID 21624110)
- FHL2 protein affects the reaction [the compound results in increased expression of CDKN1A protein] (PMID 17682292)
- Fluorouracil promotes the reaction [[the compound co-treated with Paclitaxel] results in increased expression of CDKN1A protein] (PMID 16168113)
- ginsenoside Rg1 promotes the reaction [the compound results in increased expression of CDKN1A mRNA] (PMID 34783124)
- Glutathione inhibits the reaction [the compound results in increased expression of CDKN1A protein] (PMID 22927544)
- KDM8 protein affects the reaction [the compound results in increased expression of CDKN1A protein] (PMID 26025680)
- Loperamide promotes the reaction [the compound results in increased expression of CDKN1A mRNA] (PMID 34719826)
- nutlin 3 promotes the reaction [the compound results in increased activity of and results in increased expression of CDKN1A protein] (PMID 21624110)
- [RELA protein affects the expression of CDKN1A protein] which affects the susceptibility to the compound (PMID 18269916)
- RV 538 inhibits the reaction [the compound results in increased expression of CDKN1A protein] (PMID 15781256)
- SPHK2 protein affects the reaction [the compound results in increased expression of CDKN1A protein] (PMID 17974990)
- tempol promotes the reaction [CDKN1A protein results in increased susceptibility to the compound] (PMID 15601469)
- TNF protein inhibits the reaction [the compound results in increased expression of CDKN1A protein] (PMID 15823547)
- TP53 affects the reaction [the compound results in increased activity of and results in increased expression of CDKN1A protein] (PMID 21624110)
- TP53 affects the reaction [nutlin 3 promotes the reaction [the compound results in increased activity of and results in increased expression of CDKN1A protein]] (PMID 21624110)
- TP53 gene mutant form inhibits the reaction [the compound results in increased expression of CDKN1A mRNA] (PMID 30258081)
- TP53 protein affects the reaction [the compound affects the reaction [RELA protein results in increased expression of CDKN1A mRNA]] (PMID 18269916)
- TP53 protein affects the reaction [the compound results in increased expression of CDKN1A mRNA] (PMID 17079232, 39427782)
- TP53 protein affects the reaction [FHL2 protein affects the reaction [the compound results in increased expression of CDKN1A protein]] (PMID 17682292)
- TP53 protein mutant form affects the reaction [the compound results in increased expression of CDKN1A mRNA] (PMID 24816189)
- TRIM28 protein modified form inhibits the reaction [the compound results in increased expression of CDKN1A mRNA] (PMID 17079232)
- XAF1 protein affects the reaction [the compound results in increased expression of CDKN1A protein] (PMID 28507149)
- CDKN1B results in decreased susceptibility to the compound (PMID 21652059)
- [the compound co-treated with Cyclophosphamide] affects the expression of CDKN1B mRNA (PMID 16322899)
- Wortmannin promotes the reaction [the compound results in increased expression of CDKN1B protein] (PMID 17935137)
- CDKN2C protein affects the susceptibility to the compound (PMID 16217747)
- CDY1 protein results in decreased susceptibility to the compound (PMID 24675091)
- CEBPB results in increased susceptibility to the compound (PMID 9359698)
- the compound promotes the reaction [Bortezomib results in increased expression of CEBPB protein alternative form] (PMID 30482226)
- the compound promotes the reaction [[Chloroquine co-treated with Bortezomib] results in increased expression of CEBPB protein alternative form] (PMID 30482226)
- the compound promotes the reaction [Chloroquine results in increased expression of CEBPB protein alternative form] (PMID 30482226)
- CENPA protein affects the susceptibility to the compound (PMID 16217747)
- CERS6 protein affects the susceptibility to the compound (PMID 34915026)
- 17-(dimethylaminoethylamino)-17-demethoxygeldanamycin inhibits the reaction [the compound results in increased phosphorylation of CHEK1 protein] (PMID 17085670)
- [3-amino-6-(4-(methylsulfonyl)phenyl)-N-phenylpyrazine-2-carboxamide affects the susceptibility to the compound] which results in decreased phosphorylation of CHEK1 protein (PMID 34519926)
- CHEK1 protein affects the susceptibility to the compound (PMID 16217747, 18698031)
- the compound promotes the reaction [DNMT1 protein binds to CHEK1 protein] (PMID 17991895)
- the compound results in increased phosphorylation of and results in increased activity of CHEK1 protein (PMID 17320279)
- Lovastatin inhibits the reaction [the compound results in increased phosphorylation of CHEK1 protein] (PMID 17088865, 21356574)
- [SB 218078 results in decreased activity of CHEK1 protein] which results in increased susceptibility to the compound (PMID 17085670)
- TP53 protein affects the reaction [CHEK1 protein affects the susceptibility to the compound] (PMID 18698031)
- [3-amino-6-(4-(methylsulfonyl)phenyl)-N-phenylpyrazine-2-carboxamide affects the susceptibility to the compound] which results in decreased expression of CHEK2 mRNA (PMID 34519926)
- the compound results in increased phosphorylation of and results in increased activity of CHEK2 protein (PMID 17320279, 18347191)
- Go 6976 inhibits the reaction [the compound results in increased phosphorylation of and results in increased activity of CHEK2 protein] (PMID 17320279)
- CHI3L1 results in decreased susceptibility to the compound (PMID 20506295)
- Simvastatin promotes the reaction [the compound results in increased phosphorylation of CHUK protein] (PMID 18463201)
- CIAPIN1 protein results in decreased susceptibility to the compound (PMID 18389626)
- CIAPIN1 protein results in increased secretion of the compound (PMID 18389626)
- CISH mRNA affects the susceptibility to the compound (PMID 16044152)
- CITED2 results in decreased susceptibility to the compound (PMID 21660965)
- CKAP2 protein affects the susceptibility to the compound (PMID 16217747)
- CLDN1 protein promotes the reaction [Acrolein results in decreased abundance of the compound] (PMID 38142011)
- CLDN2 protein inhibits the reaction [caffeic acid phenethyl ester results in increased susceptibility to and results in increased activity of the compound] (PMID 29597147)
- CLPTM1 mRNA affects the susceptibility to the compound (PMID 16243817)
- 4-(2-phenyl-5,7-bis(trifluoromethyl)pyrazolo(1,5-a)pyrimidin-3-yl)phenol inhibits the reaction [bisphenol A inhibits the reaction [the compound results in increased expression of CLU mRNA]] (PMID 26320837)
- 4-(6-bromo-1,3-benzodioxol-5-yl)-3a,4,5,9b-3H-cyclopenta(c)quinoline inhibits the reaction [bisphenol A inhibits the reaction [the compound results in increased expression of CLU mRNA]] (PMID 26320837)
- bisphenol A inhibits the reaction [the compound results in increased expression of CLU mRNA] (PMID 26320837)
- CLU mRNA results in decreased susceptibility to the compound (PMID 16322897)
- Fulvestrant inhibits the reaction [bisphenol A inhibits the reaction [the compound results in increased expression of CLU mRNA]] (PMID 26320837)
- COL15A1 mRNA results in decreased susceptibility to the compound (PMID 25199881)
- COL18A1 protein promotes the reaction [the compound results in decreased expression of VEGFA protein] (PMID 17627616)
- COL1A2 mRNA results in increased susceptibility to the compound (PMID 25199881)
- COL3A1 mRNA results in decreased susceptibility to the compound (PMID 25199881)
- COL5A2 mRNA results in decreased susceptibility to the compound (PMID 25199881)
- COL6A3 protein affects the susceptibility to the compound (PMID 16217747)
- COX17 protein affects the susceptibility to the compound (PMID 16217747)
- Erythropoietin inhibits the reaction [the compound results in decreased expression of COX4I1 protein] (PMID 28456571)
- COX5A protein affects the susceptibility to the compound (PMID 16217747)
- [the compound co-treated with Carnitine] results in increased expression of CPT1A mRNA (PMID 16283381)
- the compound promotes the reaction [CREBBP protein binds to ESR1 promoter] (PMID 19351845)
- the compound promotes the reaction [TP53 protein binds to CREBBP protein] (PMID 19351845)
- CREG1 protein affects the susceptibility to the compound (PMID 16217747)
- CRYAA mRNA results in decreased susceptibility to the compound (PMID 16322897)
- CRYAB mRNA results in decreased susceptibility to the compound (PMID 16322897)
- 3-(2,4-dichloro-5-methoxyphenyl)-2-sulfanyl-4(3H)-quinazolinone inhibits the reaction [the compound results in decreased expression of CS protein] (PMID 29729358)
- Erythropoietin inhibits the reaction [the compound results in decreased expression of CS protein] (PMID 28456571)
- MitoTEMPO inhibits the reaction [the compound results in decreased expression of CS protein] (PMID 29729358)
- CSE1L protein promotes the reaction [the compound results in increased expression of TP53 protein] (PMID 18377724)
- [the compound co-treated with tanshinone] affects the expression of CTNNB1 protein (PMID 32886829)
- WAY-262611 affects the reaction [[the compound co-treated with tanshinone] affects the expression of CTNNB1 protein] (PMID 32886829)
- [the compound co-treated with Cyclophosphamide] affects the expression of CTNNBIP1 mRNA (PMID 16322899)
- CTNND2 mRNA affects the susceptibility to [Paclitaxel co-treated with Fluorouracil co-treated with the compound co-treated with Cyclophosphamide] (PMID 16896004)
- CTSD protein results in decreased susceptibility to the compound (PMID 18566016)
- CTSG affects the susceptibility to the compound (PMID 16458935)
- CTSS protein affects the susceptibility to the compound (PMID 16217747)

Compound: Doxorubicin (MeSH D004317)
